Pathway figure: Apurinic/apyrimidinic endonuclease 1 (APE1)/redox effector factor-1 (Ref-1) has a pivotal role in various human diseases
Paper: APE1/Ref-1 as an emerging therapeutic target for various human diseases: phytochemical modulation of its functions. Shweta Thakur, et al. Exp Mol Med. 2014 Jul;46(7):e106. PMC4119211, F5
Candidate Mus musculus genes, from OCR of the figure and alias matching: Ptms, Ad, Pd

Caption: Apurinic/apyrimidinic endonuclease 1 (APE1)/redox effector factor-1 (Ref-1) has a pivotal role in various human diseases. Owing to its vital role in the BER pathway, in balancing intra-cellular redox states and in the reductive activation of various transcription factors (TFs) controlling cell survival pathways, alterations in APE1/Ref-1 expression and functions have a crucial role in various human diseases including cancer, cardiovascular disease (CVD) and neurodegenerative diseases (NDs). The overexpression and enhanced enzymatic activities of APE1/Ref-1 have been linked with the conferral of survival advantage and chemoresistance in cancer cells. APE1/Ref-1 also has an important role in CVD by governing H-Ras-mediated endothelial nitric oxide synthase (eNOS) activity and NO bioavailability. In NDs, such as Alzheimer's disease (AD), Parkinson's disease (PD) and amyotropic lateral sclerosis (ALS), decreased neuronal expression of APE1/Ref-1 after neuronal insult decreases cell viability and promotes neurodegeneration. In addition to alterations in the expression of APE1/Ref-1 and its subcellular localization and enzymatic functions, single-nucleotide polymorphisms (SNPs) in the APE1/Ref-1 gene have been also reported to have a role in ALS, AD and cancer. In addition, various post-translational modifications (PTMs), such as acetylation, ubiquitination,, s-nitrosylation, sumoylation and phosphorylation, have been demonstrated to regulate APE1/Ref-1 functions in various human diseases.
